A compound

[Properties]
Formula: C7H15NOS
Exact mass: 161.0874
Mol weight: 161.27

[Reactions]
Trihomomethionine + 2 [Reduced NADPH---hemoprotein reductase] + 2 Oxygen <=> this compound + 2 [Oxidized NADPH---hemoprotein reductase] + CO2 + 3 H2O (R08672, EC 1.14.14.42)

[Pathways]
2-Oxocarboxylic acid metabolism (map01210)

The compound described above: 6-Methylthiohexanaldoxime
KEGG compound C17246
Also called: (E)-6-(Methylthio)hexanaldoxime

[Cross-references]
PubChem: 96023654
NIKKAJI: J1.570.411J
